leu operon leader peptide
KEGG ortholog K05806
Symbol: leuL

[Genes in model organisms]
- Escherichia coli K-12 MG1655: leuL
